An enzyme

[Reactions in KEGG]
  Carboxyguanidine + H2O <=> Urea-1-carboxylate + Ammonia (R13628)

The enzyme described above: carboxyguanidine deiminase
EC 3.5.1.140
Also called: cgdA (gene name); cgdB (gene name)

[Orthologs]
  carboxyguanidine deiminase (cgdB, K28693)
  carboxyguanidine deiminase (cgdA, K28692)
